MNXR164519: reaction in the MetaNetX namespace

Reaction: an [RCR-type E3 ubiquitin transferase]-L-cysteine (MNXM1089816) + an [E2 ubiquitin-conjugating enzyme]-S-ubiquitinyl-L-cysteine (MNXM147042) = an [RCR-type E3 ubiquitin transferase]-S-ubiquitinyl-L-cysteine (MNXM1089824) + an [E2 ubiquitin-conjugating enzyme]-L-cysteine (MNXM147038)
Mass and charge balanced.
Compounds:
- an [RCR-type E3 ubiquitin transferase]-L-cysteine (MNXM1089816; metacycM:RCR-Ubiquitin-carrier-protein-E3-L-cys), C3H5NOS*2, charge 0, SMILES [*]N[C@@H](CS)C([*])=O
- an [E2 ubiquitin-conjugating enzyme]-S-ubiquitinyl-L-cysteine (MNXM147042; metacycM:S-ubiquitinyl-UCP-E2-L-cysteine), C5H7N2O2S*3, charge 0, SMILES [*]NCC(=O)SC[C@H](N[*])C([*])=O
- an [RCR-type E3 ubiquitin transferase]-S-ubiquitinyl-L-cysteine (MNXM1089824; metacycM:S-ubiquitinyl-UCP-RCR-E3-L-cysteine), C5H7N2O2S*3, charge 0, SMILES [*]NCC(=O)SC[C@H](N[*])C([*])=O
- an [E2 ubiquitin-conjugating enzyme]-L-cysteine (MNXM147038; metacycM:Ubiquitin-carrier-protein-E2-L-cysteine), C3H5NOS*2, charge 0, SMILES [*]N[C@@H](CS)C([*])=O

The same reaction in each source database:
- MetaCyc RXN-19963: an [E2 ubiquitin-conjugating enzyme]-S-ubiquitinyl-L-cysteine + an [RCR-type E3 ubiquitin transferase]-L-cysteine => an [E2 ubiquitin-conjugating enzyme]-L-cysteine + an [RCR-type E3 ubiquitin transferase]-S-ubiquitinyl-L-cysteine
